Relations of Homo sapiens RAX2 in Comparative Toxicogenomics Database, through Pathway Commons

RAX2 is affected by 5-fluorouracil [PMID 16584549]; Resveratrol [PMID 23557933]; atrazine [PMID 22378314]; benzo[a]pyrene [PMID 27901495]; copper(II) sulfate [PMID 19549813]; cyclosporin A [PMID 27989131]; hydrogen peroxide [PMID 21179406]; lead(0) [PMID 19921347]; paracetamol [PMID 22230336, 26690555]; valproic acid [PMID 29154799].